MNXR136141: R06203

Reaction: D-xylose = 1,4-beta-D-Xylan + H2O
Not balanced or not checked.
EC numbers: 3.2.1.37 (xylan 1,4-beta-xylosidase)

The same reaction in each source database:
- ModelSEED rxn09995 (R06203; xylan 1,4-beta-xylosidase): H2O + 1,4-beta-D-Xylan = Xylose
